Ide (MGI:MGI:96412)
GO-CAM causal activity model. Organism: Mus musculus.

Annotated activities:
- Ide acts causally upstream of or within amyloid-beta clearance [PMID 26637123]
- Ide acts causally upstream of or within response to oxidative stress [PMID 26637123]
Other statements:
- Ide (located in mitochondrion) [PMID 18614015]